GINsim logical model, repository PlantSimLab/ADAM: Th_differentiation

This logical model integrates the documented cross-regulations between key transcription factors and the relevant signalling pathways controlling Th cell differentiation.
Using a reduction method and other analysis tools, we could show that this model generate specific stable states corresponding to canonical Th1, Th2, Th17 and Treg subtypes, which coexist with other transient hybrid cell types that co-express combinations of Th1, Th2, Treg and Th17 markers in an environment-dependent fashion. 
The dynamical analysis of this model thereby provides novel insights into the heterogeneity and plasticity of late Th cell lineages.  
Furthermore, this model enables in silico investigation of the nature of Th subtypes, as well as of potentially novel differentiation or reprogrammation pathways.


Species
- IL2R: levels 0-2. The IL-2 receptor requires the CGC and IL2RB subchains, and activates STAT5 upon binding.  The IL2RA subchain is needed for the high affinity response.
- RUNX3: levels 0-1. RUNX3 is activated by T-bet, with which it cooperates to activate IFN-gama and inhibit IL-4.
- IL2: levels 0-1. Interleukine 2 is one of the most actively studied cytokines (for a review, see Kim et al, 2006).  Its production requires NFAT (blocked by FOXP3) but not proliferation (unlike assumed for other cytokines). According to (Villarino et al, 2007), STAT5 (activated by IL2/4/15) and STAT6 (activated by IL4) cooperate to inhibit IL2 production. RelA has been shown to induce IL-2 expression following transient overexpression (Rao et al, 2003).  According to (Hwang et al, 2005), Tbet cooperates with relA (a NFkB subunits to inhibit IL2. Hence, the interaction from NFKB onto  IL2  has a context-depende
- IL23: levels 0-1. Interleukines 21 and 23 are sequentially  activated by IL6 through STAT3 (see Zhou et al, 2007).  As for other cytokines, their production requires NFAT and proliferation.
- IL4: levels 0-1. IL4 is produced by Th2 cells.  Its production requires NFAT (blocked by FOXP3, see Bettelli et al, 2005), proliferation and GATA3.  it is inhibited by Tbet (cooperating with RUNX3, see Djuretic et al, 2007) and IRF1 (Elser et al, 2002).
- STAT5: levels 0-2. STAT5 is activated by IL-4, IL-15 and IL-2 receptors. A high level of IL2R promotes a high level of STAT5, required to activate cell proliferation.
- NFAT: levels 0-1. The Nuclear Factor of Activated T cells (NFAT) familly of transcription factors encompass 5 members.  The nucleus localisation of NFATc1 to NFATc4 depends on the presence of calcineurin (and thus of the TCR activation). This node represents the presence of NFAT (and AP1) in the nucleus.
- GATA3: levels 0-1. GATA3 is the main transcription factor of the Th2 lineage.  It is activated by STAT6, self-maintained and inhibited by Tbet.
- IL6RA: levels 0-1. IL-6 receptor alpha is a subchain of the IL-6 receptor.
- IFNB_e: levels 0-1. External source of interferon-beta.
- IL10: levels 0-1. Interleukine-10 is activated by GATA3 and STAT3.  As for other cytokines, its production requires NFAT and proliferation.
- IL4RA: levels 0-2. IL-4 receptor alpha is a subchain of the IL-4 receptor. IL-2 upregulates IL4RA expression in a STAT5 dependent way and thereby promotes augmented IL-4RA expression and priming for responsiveness to IL4 (LIao et al, 2008).
- IL10RB: levels 0-1. IL10 receptor beta is a subchain of the IL-10 receptor.
- IL27R: levels 0-1. The IL-27 receptor requires the IL27RA and GP130 subchains and activates STAT1 and STAT3 upon binding.
- IL6_e: levels 0-1. External source of interleukine-6.
- SMAD3: levels 0-1. SMAD3 is activated by TGF- beta receptor and involved in the activation of IL2RA and FOXP3.
- IL10R: levels 0-1. The IL-10 receptor requires the IL10RA and IL10RB subchains, and activates STAT3 upon binding.
- IFNGR1: levels 0-1. IFNGR1 is a subchain of the IFN-gamma receptor.
- common gamma chain: symbol CGC; levels 0-1. The Common Gamma Chain (IL2RG), is shared by several cytokine receptors (IL2R, IL4R, IL15R and IL21R).
- IL10RA: levels 0-1. IL10 receptor alpha is a subchain of the IL-10 receptor.
- proliferation: levels 0-1. This component denotes that the cell proliferation has been activated.  It is used as a switch required for the expression of most cytokines. It is activated by IL2 through STAT5 (see Moriggl et al, 1999).
- IL12RB1: levels 0-2. IL-12 receptor beta 1 is a subchain of the IL-12 and IL-23 receptors. According to (Kano et al, 2007), IRF1 promotes higher level of IL12RB1, which is required for IL-12 signalling, but not for IL-23.
- IL15RA: levels 0-1. IL-15 receptor alpha is a subchain of the IL-15 receptor.
- IFNBR: levels 0-1. Upon ligand binding, the IFN-beta receptor activates STAT1.
- IL17: levels 0-1. IL17 cytokines are produced by TGFb+IL6 induced Th17 cells when stimulated by IL23 and (IL18 or IL1b). STAT3 and RORGT activate IL17 cooperatively. The action of RORGT can be blocked by FOXP3 (Zhou et al, 2008). STAT3 and NFkB are required to activate IL17. IL2 inhibits IL17 through STAT5. STAT1, STAT5 and STAT6 can bind on the IL17 promoter.  An inhibitory effect for Tbet and IL4 has also been reported.  Coexpression of IL17 and IFNg has been observed, indicating that these inhibitions may be overcomed.
- IL2RB: levels 0-1. IL-2 receptor beta is a subchain of the IL-2 and IL-15 receptors.
- IFNGR2: levels 0-1. IFNGR2 is a subchain of the IFN-gamma receptor.
- IL12_e: levels 0-1. External source of interleukine-12.
- IFNG_e: levels 0-1. External source of interferon-gamma.
- IL10_e: levels 0-1. External source of interleukine-10.
- IL12RB2: levels 0-1. IL-12 receptor beta 2 is a subchain of the IL-12 receptor. According to (Szabo et al, 1997), STAT6 blocks the IL12 pathway by inhibiting IL12RB2.
- GP130: levels 0-1. Glycoprotein 130 (IL-6 Signal Transducer) forms a complex with binded receptor of the IL-6 familly.  It is required for signal transduction of these receptors (IL6R, IL21R, IL23R and IL27R in this model).
- IL4_e: levels 0-1. External source of interleukine-4.
- TBET: levels 0-1. T-bet (TBX21) is the main transcription factor of the Th1 lineage.  It is activated by STAT1, self-maintained and inhibited by GATA3.
- STAT1: levels 0-1. STAT1 is activated by IL-27, IFN-beta and IFN-gamma receptors.
- TGFB_e: levels 0-1. External source of Transforming Growth Factor beta.
- IRF1: levels 0-1. IRF1 is required for the activation of IL12RB1 and for the inhibition of IL4 by STAT1.
- IL15R: levels 0-2. The IL-15 receptor requires the CGC, IL15RA and IL2RB subchains and activates STAT5 upon binding.
- IL23_e: levels 0-1. External source of interleukine-23.
- IL27_e: levels 0-1. External source of interleukine-27.
- IL21_e: levels 0-1. External source of interleukine-21.
- APC: levels 0-1. Antigen Presenting Cell.  This input node denotes proper presentation of an antigen recognised by the Th TCR.
- IL23R: levels 0-1. The IL-23 receptor requires the GP130 and IL12RB1 subchains and activates STAT3 upon binding. According to (Ivanov et al, 2007), STAT3 and RORgt are needed for its expression (most likely for the expression of its subchains).
- IL2RA: levels 0-1. IL-2 receptor alpha (CD25) is the high affinity subchain of the IL-2 receptor.  According to (Kim et al, 2006), it is activated by NFAT, SMAD3, NFKB and STAT5.  It is also activated by FOXP3 in CD4+CD25+ Treg.  Its presence enables higher activation of the IL-2 receptor.
- IL12R: levels 0-1. The IL-12 receptor requires the IL12RB1 (at high level) and IL12RB2 subchains and activates STAT4 upon binding.
- STAT6: levels 0-1. STAT6 is activated by IL-4 receptor.
- IFNG: levels 0-1. The gamma interferon is produced by active Th1 cells.  Its production requires NFAT (blocked by FOXP3), cell proliferation, and either IL12 (through STAT4) or Tbet (in cooperation with RUNX3).  It is inhibited by STAT3.
- IL21: levels 0-1. Interleukines 21 and 23 are sequentially  activated by IL6 through STAT3 (see Zhou et al, 2007).  As for other cytokines, their production requires NFAT and proliferation.
- IL21R: levels 0-1. The IL-21 receptor requires the GP130 and CGC subchains, and activates STAT3 upon binding.
- CD28: levels 0-1. CD28 provides a co-stimulatory signal to the TCR, required for the activation of Th cells.
- IL6R: levels 0-1. The IL-6 receptor requires the IL6RA and GP130 subchains and activates STAT3 upon binding.
- IFNGR: levels 0-1. The IFN-gamma receptor requires the IFNGR1 and IFNGR2 subchains and activates STAT1 upon binding.
- TCR: levels 0-1. T Cell Receptor, activated by antigen presentation.
- RORGT: levels 0-1. RORGT is a key actor in Th17 differentiation.  According to (Zhou et al, 2007), RORgt is activated by TGFb + STAT3 (activated by interleukines 6, 21 and 23). Here, we assume that RORgt is self-regulated (as the other master regulators).
- IL15_e: levels 0-1. External source of interleukine-15.
- IL4R: levels 0-2. The IL-4 receptor requires the CGC and IL4RA subchains and activates STAT6 and STAT5 upon binding.
- TGFBR: levels 0-1. Upon ligand binding, the TGF-beta receptor activates SMAD3.
- NFKB: levels 0-1. NF-kappa B is inhibited by I-kappa B and Foxp3 (according to Bettelli et al, 2005). The NF-kB family is composed is composed of  NF-kB1, NF-kB2, RelA, RelB and c-Rel. c-Rel has been solidly implicated in the regulation of IL-2 transcription by chromatin remodelling accross the IL-2 gene (Rao et al, 2003). Other components such as RelA were shown to induce IL-2 expression following transient overexpression.  Hence, the interaction from NFKB onto  IL2  has a context-dependent sign.
- IKB: levels 0-1. The  NF-kappa B inhibitor I-kappa B is inhibited by the TCR signal.
- IL2_e: levels 0-1. External source of interleukine-2.
- STAT3: levels 0-1. STAT3 is activated by IL-6, IL-21, IL-23, IL-27 and IL-10 receptors.
- TGFB: levels 0-1. TGF-beta is believed to be important in regulation of the immune system by Treg cells and apparently block the activation of lymphocytes and some phagocytes. The mechanism leading to its expression in Treg cells is unknown.  Here, we assume an activation by FOXP3.
- STAT4: levels 0-1. STAT4 is activated by IL-12 receptor and inhibited by GATA3. Mendoza et al (2006) proposed it as intermediate in IFN-gamma inhibition by GATA3.
- IL27RA: levels 0-1. IL-27 receptor alpha is a subchain of the IL-27 receptor.
- FOXP3: levels 0-1. Foxp3 is the main known marker of regulatory T cells.  It is activated by NFAT, TGF-beta (through Smad3, see Tone et al, 2008) and STAT5 (see Yao et al, 2007).  It is inhibited by STAT1 (binding site observed in Floess et al, 2007), STAT3 (Yao et al, 2007) and RORgt. We asumme that Foxp3 can maintain its own expression (binding sites observed in Floess et al, 2007) in presence of NFAT and STAT5. We also assume that STAT3 and RORgt cooperate to inhibit Foxp3.

Logical rules
- IL2R: level 1 if active inputs are exactly {CGC, IL2RB, IL2_e}; level 1 if active inputs are exactly {CGC, IL2RB, IL2}; level 1 if active inputs are exactly {CGC, IL2RB, IL2, IL2_e}; level 2 if active inputs are exactly {CGC, IL2RB, IL2RA, IL2_e}; level 2 if active inputs are exactly {CGC, IL2RB, IL2RA, IL2}; level 2 if active inputs are exactly {CGC, IL2RB, IL2RA, IL2, IL2_e}; otherwise 0
   inputs: IL2 (activates), common gamma chain (activates), IL2RB (activates), IL2RA (activates), IL2_e (activates)
- RUNX3: level 1 if active inputs are exactly {TBET}; otherwise 0
   inputs: TBET (activates)
- IL2: level 1 if active inputs are exactly {NFAT, NFKB}; level 1 if active inputs are exactly {NFAT, NFKB, STAT6}; level 1 if active inputs are exactly {NFAT, STAT5, NFKB}; level 1 if active inputs are exactly {NFAT}; level 1 if active inputs are exactly {NFAT, STAT6}; level 1 if active inputs are exactly {NFAT, TBET}; level 1 if active inputs are exactly {NFAT, TBET, STAT6}; level 1 if active inputs are exactly {STAT5, NFAT}; level 1 if active inputs are exactly {STAT5, NFAT, TBET}; level 1 if active inputs are exactly {NFKB}; level 1 if active inputs are exactly {NFKB, STAT6}; level 1 if active inputs are exactly {FOXP3, NFKB}; level 1 if active inputs are exactly {FOXP3, NFKB, STAT6}; level 1 if active inputs are exactly {NFAT, FOXP3, NFKB}; level 1 if active inputs are exactly {NFAT, FOXP3, NFKB, STAT6}; level 1 if active inputs are exactly {STAT5, NFKB}; level 1 if active inputs are exactly {STAT5, FOXP3, NFKB}; level 1 if active inputs are exactly {STAT5, NFAT, FOXP3, NFKB}; otherwise 0
   inputs: STAT5 (inhibits), NFAT (activates), TBET (inhibits), STAT6 (inhibits), NFKB (regulates), FOXP3 (inhibits)
   PMID 12646638
- IL23: level 1 if active inputs are exactly {STAT3, proliferation, NFAT}; otherwise 0
   inputs: NFAT (activates), proliferation (activates), STAT3 (activates)
- IL4: level 1 if active inputs are exactly {proliferation, GATA3, NFAT}; level 1 if active inputs are exactly {proliferation, RUNX3, GATA3, NFAT}; level 1 if active inputs are exactly {proliferation, TBET, GATA3, NFAT}; otherwise 0
   inputs: RUNX3 (inhibits), NFAT (activates), GATA3 (activates), proliferation (activates), TBET (inhibits), IRF1 (inhibits), FOXP3 (inhibits)
- STAT5: level 2 if active inputs are exactly {IL2R (threshold 2), IL4R (threshold 1)}; level 2 if active inputs are exactly {IL2R (threshold 2), IL15R, IL4R (threshold 1)}; level 1 if active inputs are exactly {IL4R (threshold 1), IL15R}; level 1 if active inputs are exactly {IL2R (threshold 1), IL4R (threshold 1)}; level 1 if active inputs are exactly {IL2R (threshold 1), IL4R (threshold 1), IL15R}; level 1 if active inputs are exactly {IL15R}; level 1 if active inputs are exactly {IL4R (threshold 1)}; level 1 if active inputs are exactly {IL2R (threshold 1)}; level 1 if active inputs are exactly {IL2R (threshold 1), IL15R}; level 2 if active inputs are exactly {IL4R (threshold 2), IL2R (threshold 2)}; level 2 if active inputs are exactly {IL15R, IL4R (threshold 2), IL2R (threshold 2)}; level 2 if active inputs are exactly {IL2R (threshold 2)}; level 2 if active inputs are exactly {IL15R, IL2R (threshold 2)}; level 2 if active inputs are exactly {IL4R (threshold 2)}; level 2 if active inputs are exactly {IL4R (threshold 2), IL2R (threshold 1)}; level 2 if active inputs are exactly {IL15R, IL4R (threshold 2)}; level 2 if active inputs are exactly {IL15R, IL4R (threshold 2), IL2R (threshold 1)}; otherwise 0
   inputs: IL2R (activates), IL2R (activates), IL15R (activates), IL4R (activates), IL4R (activates)
- NFAT: level 1 if active inputs are exactly {TCR, CD28}; otherwise 0
   inputs: CD28 (activates), TCR (activates)
- GATA3: level 1 if active inputs are exactly {GATA3}; level 1 if active inputs are exactly {STAT6, GATA3}; level 1 if active inputs are exactly {STAT6}; otherwise 0
   inputs: GATA3 (activates), TBET (inhibits), STAT6 (activates)
- IL10: level 1 if active inputs are exactly {NFAT, proliferation, GATA3}; level 1 if active inputs are exactly {GATA3, NFAT, proliferation, STAT3}; level 1 if active inputs are exactly {NFAT, proliferation, STAT3}; otherwise 0
   inputs: NFAT (activates), GATA3 (activates), proliferation (activates), STAT3 (activates)
- IL4RA: level 1 if active inputs are exactly {}; level 2 if active inputs are exactly {STAT5 (threshold 2)}; otherwise 0
   inputs: STAT5 (activates)
   PMID 18820682
- IL27R: level 1 if active inputs are exactly {GP130, IL27_e, IL27RA}; otherwise 0
   inputs: GP130 (activates), IL27_e (activates), IL27RA (activates)
- SMAD3: level 1 if active inputs are exactly {TGFBR}; otherwise 0
   inputs: TGFBR (activates)
- IL10R: level 1 if active inputs are exactly {IL10RB, IL10RA, IL10}; level 1 if active inputs are exactly {IL10RB, IL10RA, IL10_e}; level 1 if active inputs are exactly {IL10RB, IL10RA, IL10_e, IL10}; otherwise 0
   inputs: IL10 (activates), IL10RB (activates), IL10RA (activates), IL10_e (activates)
- proliferation: level 1 if active inputs are exactly {STAT5 (threshold 2)}; level 1 if active inputs are exactly {STAT5 (threshold 2), proliferation}; level 1 if active inputs are exactly {proliferation}; otherwise 0
   inputs: STAT5 (activates), proliferation (activates)
- IL12RB1: level 1 if active inputs are exactly {}; level 2 if active inputs are exactly {IRF1}; otherwise 0
   inputs: IRF1 (activates)
- IFNBR: level 1 if active inputs are exactly {IFNB_e}; otherwise 0
   inputs: IFNB_e (activates)
- IL17: level 1 if active inputs are exactly {NFKB, STAT3, RORGT, proliferation, NFAT}; otherwise 0
   inputs: STAT5 (inhibits), NFAT (activates), proliferation (activates), STAT1 (inhibits), STAT6 (inhibits), RORGT (activates), NFKB (activates), STAT3 (activates), FOXP3 (inhibits)
- IL12RB2: level 1 if active inputs are exactly {}; otherwise 0
   inputs: STAT6 (inhibits)
- TBET: level 1 if active inputs are exactly {TBET}; level 1 if active inputs are exactly {TBET, STAT1}; level 1 if active inputs are exactly {STAT1}; otherwise 0
   inputs: GATA3 (inhibits), TBET (activates), STAT1 (activates)
- STAT1: level 1 if active inputs are exactly {IFNBR}; level 1 if active inputs are exactly {IFNBR, IL27R}; level 1 if active inputs are exactly {IFNBR, IFNGR}; level 1 if active inputs are exactly {IFNBR, IFNGR, IL27R}; level 1 if active inputs are exactly {IFNGR}; level 1 if active inputs are exactly {IFNGR, IL27R}; level 1 if active inputs are exactly {IL27R}; otherwise 0
   inputs: IL27R (activates), IFNBR (activates), IFNGR (activates)
- IRF1: level 1 if active inputs are exactly {STAT1}; otherwise 0
   inputs: STAT1 (activates)
- IL15R: level 1 if active inputs are exactly {CGC, IL15RA, IL2RB, IL15_e}; otherwise 0
   inputs: common gamma chain (activates), IL15RA (activates), IL2RB (activates), IL15_e (activates)
- IL23R: level 1 if active inputs are exactly {IL12RB1, GP130, IL23_e, RORGT, STAT3}; level 1 if active inputs are exactly {IL23, IL12RB1, GP130, RORGT, STAT3}; level 1 if active inputs are exactly {IL23, IL12RB1, GP130, IL23_e, RORGT, STAT3}; otherwise 0
   inputs: IL23 (activates), IL12RB1 (activates), GP130 (activates), IL23_e (activates), RORGT (activates), STAT3 (activates)
- IL2RA: level 1 if active inputs are exactly {SMAD3, NFAT}; level 1 if active inputs are exactly {SMAD3, STAT5, NFAT}; level 1 if active inputs are exactly {SMAD3, FOXP3, NFAT}; level 1 if active inputs are exactly {SMAD3, FOXP3, STAT5, NFAT}; level 1 if active inputs are exactly {SMAD3, NFKB, NFAT}; level 1 if active inputs are exactly {SMAD3, NFKB, STAT5, NFAT}; level 1 if active inputs are exactly {SMAD3, NFKB, FOXP3, NFAT}; level 1 if active inputs are exactly {SMAD3, NFKB, FOXP3, STAT5, NFAT}; level 1 if active inputs are exactly {FOXP3, NFAT}; level 1 if active inputs are exactly {NFKB, FOXP3, NFAT}; level 1 if active inputs are exactly {STAT5, NFAT}; level 1 if active inputs are exactly {FOXP3, STAT5, NFAT}; level 1 if active inputs are exactly {NFKB, STAT5, NFAT}; level 1 if active inputs are exactly {NFKB, FOXP3, STAT5, NFAT}; level 1 if active inputs are exactly {NFKB, NFAT}; otherwise 0
   inputs: STAT5 (activates), NFAT (activates), SMAD3 (activates), NFKB (activates), FOXP3 (activates)
- IL12R: level 1 if active inputs are exactly {IL12RB1 (threshold 2), IL12RB2, IL12_e}; otherwise 0
   inputs: IL12RB1 (activates), IL12_e (activates), IL12RB2 (activates)
- STAT6: level 1 if active inputs are exactly {IL4R}; otherwise 0
   inputs: IL4R (activates)
- IFNG: level 1 if active inputs are exactly {proliferation, TBET, RUNX3, NFAT}; level 1 if active inputs are exactly {proliferation, STAT4, TBET, RUNX3, NFAT}; level 1 if active inputs are exactly {NFAT, proliferation, STAT4}; level 1 if active inputs are exactly {RUNX3, NFAT, proliferation, STAT4}; level 1 if active inputs are exactly {TBET, NFAT, proliferation, STAT4}; otherwise 0
   inputs: RUNX3 (activates), NFAT (activates), proliferation (activates), TBET (activates), STAT3 (inhibits), STAT4 (activates), FOXP3 (inhibits)
- IL21: level 1 if active inputs are exactly {STAT3, proliferation, NFAT}; otherwise 0
   inputs: NFAT (activates), proliferation (activates), STAT3 (activates)
- IL21R: level 1 if active inputs are exactly {CGC, GP130, IL21_e}; level 1 if active inputs are exactly {CGC, GP130, IL21}; level 1 if active inputs are exactly {CGC, GP130, IL21, IL21_e}; otherwise 0
   inputs: common gamma chain (activates), GP130 (activates), IL21_e (activates), IL21 (activates)
- CD28: level 1 if active inputs are exactly {APC}; otherwise 0
   inputs: APC (activates)
- IL6R: level 1 if active inputs are exactly {GP130, IL6RA, IL6_e}; otherwise 0
   inputs: IL6RA (activates), IL6_e (activates), GP130 (activates)
- IFNGR: level 1 if active inputs are exactly {IFNGR1, IFNGR2, IFNG_e}; level 1 if active inputs are exactly {IFNG, IFNGR1, IFNGR2}; level 1 if active inputs are exactly {IFNG, IFNGR1, IFNGR2, IFNG_e}; otherwise 0
   inputs: IFNGR1 (activates), IFNGR2 (activates), IFNG_e (activates), IFNG (activates)
- TCR: level 1 if active inputs are exactly {APC}; otherwise 0
   inputs: APC (activates)
- RORGT: level 1 if active inputs are exactly {STAT3, TGFBR}; level 1 if active inputs are exactly {RORGT, TGFBR}; level 1 if active inputs are exactly {STAT3, RORGT}; level 1 if active inputs are exactly {STAT3, RORGT, TGFBR}; otherwise 0
   inputs: RORGT (activates), TGFBR (activates), STAT3 (activates)
- IL4R: level 1 if active inputs are exactly {IL4_e, CGC, IL4RA (threshold 1)}; level 1 if active inputs are exactly {IL4, CGC, IL4RA (threshold 1)}; level 1 if active inputs are exactly {IL4, IL4_e, CGC, IL4RA (threshold 1)}; level 2 if active inputs are exactly {IL4_e, CGC, IL4RA (threshold 2)}; level 2 if active inputs are exactly {IL4, CGC, IL4RA (threshold 2)}; level 2 if active inputs are exactly {IL4, IL4_e, CGC, IL4RA (threshold 2)}; otherwise 0
   inputs: IL4 (activates), IL4RA (activates), IL4RA (activates), common gamma chain (activates), IL4_e (activates)
- TGFBR: level 1 if active inputs are exactly {TGFB}; level 1 if active inputs are exactly {TGFB, TGFB_e}; level 1 if active inputs are exactly {TGFB_e}; otherwise 0
   inputs: TGFB_e (activates), TGFB (activates)
- NFKB: level 1 if active inputs are exactly {}; otherwise 0
   inputs: IKB (inhibits), FOXP3 (inhibits)
   PMID 12646638
- IKB: level 1 if active inputs are exactly {}; otherwise 0
   inputs: TCR (inhibits)
- STAT3: level 1 if active inputs are exactly {IL6R}; level 1 if active inputs are exactly {IL6R, IL21R}; level 1 if active inputs are exactly {IL6R, IL27R}; level 1 if active inputs are exactly {IL6R, IL27R, IL21R}; level 1 if active inputs are exactly {IL6R, IL23R}; level 1 if active inputs are exactly {IL6R, IL23R, IL21R}; level 1 if active inputs are exactly {IL6R, IL23R, IL27R}; level 1 if active inputs are exactly {IL6R, IL23R, IL27R, IL21R}; level 1 if active inputs are exactly {IL6R, IL10R}; level 1 if active inputs are exactly {IL6R, IL10R, IL21R}; level 1 if active inputs are exactly {IL6R, IL10R, IL27R}; level 1 if active inputs are exactly {IL6R, IL10R, IL27R, IL21R}; level 1 if active inputs are exactly {IL6R, IL10R, IL23R}; level 1 if active inputs are exactly {IL6R, IL10R, IL23R, IL21R}; level 1 if active inputs are exactly {IL6R, IL10R, IL23R, IL27R}; level 1 if active inputs are exactly {IL6R, IL10R, IL23R, IL27R, IL21R}; level 1 if active inputs are exactly {IL10R}; level 1 if active inputs are exactly {IL10R, IL21R}; level 1 if active inputs are exactly {IL10R, IL27R}; level 1 if active inputs are exactly {IL10R, IL27R, IL21R}; level 1 if active inputs are exactly {IL10R, IL23R}; level 1 if active inputs are exactly {IL10R, IL23R, IL21R}; level 1 if active inputs are exactly {IL10R, IL23R, IL27R}; level 1 if active inputs are exactly {IL10R, IL23R, IL27R, IL21R}; level 1 if active inputs are exactly {IL21R}; level 1 if active inputs are exactly {IL27R, IL21R}; level 1 if active inputs are exactly {IL23R, IL21R}; level 1 if active inputs are exactly {IL23R, IL27R, IL21R}; level 1 if active inputs are exactly {IL23R}; level 1 if active inputs are exactly {IL23R, IL27R}; level 1 if active inputs are exactly {IL27R}; otherwise 0
   inputs: IL27R (activates), IL10R (activates), IL23R (activates), IL21R (activates), IL6R (activates)
- TGFB: level 1 if active inputs are exactly {FOXP3, proliferation, NFAT}; otherwise 0
   inputs: NFAT (activates), proliferation (activates), FOXP3 (activates)
- STAT4: level 1 if active inputs are exactly {IL12R}; otherwise 0
   inputs: GATA3 (inhibits), IL12R (activates)
- FOXP3: level 1 if active inputs are exactly {NFAT, SMAD3, STAT5}; level 1 if active inputs are exactly {NFAT, SMAD3, STAT3, STAT5}; level 1 if active inputs are exactly {NFAT, RORGT, SMAD3, STAT5}; level 1 if active inputs are exactly {NFAT, SMAD3, STAT5, FOXP3}; level 1 if active inputs are exactly {NFAT, SMAD3, STAT3, STAT5, FOXP3}; level 1 if active inputs are exactly {NFAT, RORGT, SMAD3, STAT5, FOXP3}; level 1 if active inputs are exactly {NFAT, STAT5, FOXP3}; level 1 if active inputs are exactly {NFAT, STAT3, STAT5, FOXP3}; level 1 if active inputs are exactly {NFAT, RORGT, STAT5, FOXP3}; level 1 if active inputs are exactly {STAT3, FOXP3, RORGT, NFAT, STAT5}; level 1 if active inputs are exactly {STAT3, FOXP3, RORGT, NFAT, STAT5, SMAD3}; level 1 if active inputs are exactly {STAT1, FOXP3, NFAT, STAT5}; level 1 if active inputs are exactly {STAT1, FOXP3, NFAT, STAT5, SMAD3}; level 1 if active inputs are exactly {STAT1, FOXP3, RORGT, NFAT, STAT5}; level 1 if active inputs are exactly {STAT1, FOXP3, RORGT, NFAT, STAT5, SMAD3}; level 1 if active inputs are exactly {STAT1, STAT3, FOXP3, NFAT, STAT5}; level 1 if active inputs are exactly {STAT1, STAT3, FOXP3, NFAT, STAT5, SMAD3}; level 1 if active inputs are exactly {STAT1, STAT3, FOXP3, RORGT, NFAT, STAT5}; level 1 if active inputs are exactly {STAT1, STAT3, FOXP3, RORGT, NFAT, STAT5, SMAD3}; otherwise 0
   inputs: STAT5 (activates), NFAT (activates), SMAD3 (activates), STAT1 (inhibits), RORGT (inhibits), STAT3 (inhibits), FOXP3 (activates)